Relations of Homo sapiens DNMT1 in PhosphoSitePlus, through Pathway Commons

DNMT1 has its phosphorylation controlled by AKT1 [PMID 18452278, 18669648, 18707149, 19690332, 20363803, 21151116 and 16 more]; CDK1 [PMID 17287340, 18669648, 20068231, 20363803, 21565170, 21712546 and 22 more]; CDK2 [PMID 17287340, 18669648, 20068231, 20363803, 21565170, 21712546 and 22 more]; CDK4 [PMID 18452278, 18669648, 19276368, 19651622, 19690332, 20071362 and 26 more]; CDK5 [PMID 17287340, 18669648, 20068231, 20363803, 21565170, 21712546 and 22 more]; GSK3B [PMID 15302935, 17081983, 18452278, 18669648, 19276368, 19413330 and 44 more]; MTOR [PMID 15302935, 17081983, 18452278, 18669648, 19276368, 19413330 and 44 more]; PRKAA1 [PMID 28143904].